di-n-octyl phthalate
Homo sapiens, Comparative Toxicogenomics Database, MeSH C010715

Di-n-octyl phthalate results in decreased expression of mRNA:
- MT-ATP6, MT-ATP8, MT-CO3, NRF1, PPARGC1A, SIRT1, TFAM, TOMM20 (PMID 34822940)

Di-n-octyl phthalate results in decreased expression of protein:
- HMOX1, NFE2L2, NRF1, PPARGC1A, SIRT1, TFAM (PMID 34822940)

Di-n-octyl phthalate results in increased expression of protein:
- GPT, PINK1, SQSTM1 (PMID 34822940)

Di-n-octyl phthalate results in increased expression of mRNA:
- PINK1, SQSTM1 (PMID 34822940)
- SLC5A5 (PMID 16257484)

Di-n-octyl phthalate affects the expression of mRNA:
- MT-CO1, MT-CO2 (PMID 34822940)

Di-n-octyl phthalate analog binds to protein:
- ESR1, ESR2 (PMID 15464722)

Di-n-octyl phthalate results in increased phosphorylation of protein:
- MAPK8 (PMID 34822940)

Di-n-octyl phthalate binds to protein:
- SHBG (PMID 25349334)

Interactions in context:
- di-n-octyl phthalate inhibits the reaction [Dihydrotestosterone results in increased activity of AR protein] (PMID 28571686)
- di-n-octyl phthalate inhibits the reaction [Estradiol results in increased activity of ESR1 protein] (PMID 28571686)
- di-n-octyl phthalate inhibits the reaction [Estradiol results in increased activity of ESR2 protein] (PMID 28571686)
- [Phthalic Acids results in increased abundance of di-n-octyl phthalate metabolite] which results in increased secretion of HAVCR1 protein (PMID 33052911)
- [Phthalic Acids results in increased abundance of di-n-octyl phthalate metabolite] which results in increased secretion of LCN2 protein (PMID 33052911)

Effects on cell and tissue processes:
- [di-n-octyl phthalate affects ATP metabolic process] which results in decreased abundance of Adenosine Triphosphate, in Hep G2 Cells, Intracellular Space (PMID 34822940)
- di-n-octyl phthalate results in decreased cellular metabolic process, in Hep G2 Cells (PMID 34822940)
- [di-n-octyl phthalate results in increased cellular response to DNA damage stimulus] which results in increased abundance of 8-Hydroxy-2'-Deoxyguanosine, in Hep G2 Cells, Intracellular Space (PMID 34822940)
- [[Phthalic Acids results in increased abundance of di-n-octyl phthalate metabolite] which results in increased cellular response to oxidative stress] which results in increased abundance of 8-Hydroxy-2'-Deoxyguanosine, in Urine (PMID 33052911)
- [[Phthalic Acids results in increased abundance of di-n-octyl phthalate metabolite] which results in increased cellular response to oxidative stress] which results in increased abundance of F2-Isoprostanes, in Urine (PMID 33052911)
- di-n-octyl phthalate results in decreased cognition, in Brain (PMID 32716663)
- [di-n-octyl phthalate results in increased detection of oxidative stress] which results in increased abundance of 8-Hydroxy-2'-Deoxyguanosine, in Hep G2 Cells, Intracellular Space (PMID 34822940)
- [di-n-octyl phthalate results in increased detection of oxidative stress] which results in increased abundance of Malondialdehyde, in Hep G2 Cells, Intracellular Space (PMID 34822940)
- di-n-octyl phthalate affects mitochondrion organization, in Hep G2 Cells, Mitochondria (PMID 34822940)
- [di-n-octyl phthalate affects reactive oxygen species metabolic process] which results in increased abundance of Reactive Oxygen Species, in Hep G2 Cells, Intracellular Space (PMID 34822940)
